# Edatrexate (USAN/INN)
KEGG drug D03942

[Properties]
- Formula: C22H25N7O5
- Exact mass: 467.1917
- Mol weight: 467.48

[Efficacy]
- Antineoplastic, Antimetabolite

[Targets]
- DHFR

[Pathways of the targets]
- One carbon pool by folate (hsa00670)
- Folate biosynthesis (hsa00790)

[Class]
- Antineoplastic
- DG02018  Antimetabolite
- DG01978  Folic acid analog
- DG01930  Dihydrofolate reductase inhibitor

[Classification]
- Drug groups > Antineoplastic > DG02018  Antimetabolite > DG01978  Folic acid analog > DG01930  Dihydrofolate reductase inhibitor
- Target-based classification of drugs > Enzymes > Oxidoreductases (EC1) > Dihydrofolate reductase > DHFR

[Cross-references]
- CAS: 80576-83-6
- PubChem: 47205930
- LigandBox: D03942
- NIKKAJI: J153.931K
